Organism: Streptococcus pneumoniae (strain 70585)

Sub-pathway: CoA from (R)-pantothenate
Step 1 of 5: Pantothenate kinase, gene coaA (SP70585_0875), UniProt C1C6H3, EC 2.7.1.33
  (R)-pantothenate + ATP = (R)-4'-phosphopantothenate + ADP + H(+) [RHEA:16373]
  Location: Cytoplasm
  Evidence for the pathway: by sequence model
Step 4 of 5: Phosphopantetheine adenylyltransferase, gene coaD (SP70585_2041), UniProt C1CA14, EC 2.7.7.3
  (R)-4'-phosphopantetheine + ATP + H(+) = 3'-dephospho-CoA + diphosphate [RHEA:19801]
  Cofactors: Mg(2+)
  Location: Cytoplasm
  Function: Reversibly transfers an adenylyl group from ATP to 4'-phosphopantetheine, yielding dephospho-CoA (dPCoA) and pyrophosphate.
  Evidence for the pathway: by sequence model

Pathway: coenzyme A biosynthesis (cofactor biosynthesis) in Streptococcus pneumoniae (strain 70585).
